Text mining of the figure suggests these Homo sapiens genes: GSK3B, G6PD, LDHA, PC, PAH

Caption: PC inhibitor attenuated glycolytic shift and metabolic reprogramming in pulmonary hypertension. In the sugen/hypoxic PAH model, phosphorylation of Akt upregulated cellular glucose uptake and glycolysis. This results in decreased oxidative phosphorylation, increased anaplerosis, and a reduction in glycogenesis. Increased anaplerosis and lactic acidosis feed-forward increased cellular proliferation and vascular remodeling in PAH. PC inhibitor treatment balanced cellular glucose influx, glycogen synthesis, and raised pentose phosphate pathway. As a result, glycolytic shift and improved oxidative phosphorylation returned back to control by inhibiting the key anaplerotic enzyme, PC, in PAH. Thus, proliferative pathological changes in PAH were found to be preserved with PC inhibitor treatment. PAH—pulmonary arterial hypertension, iPC–PC inhibitor, GSK3β–Glycogen synthase kinase 3 beta, G6PD–glucose-6 phosphate dehydrogenase, LDHA—lactate dehydrogenase—A, PC–pyruvate carboxylase, PDH—pyruvate dehydrogenase, OAA—oxaloacetate, TCA—tricarboxylic acid cycle, PAH—pulmonary arterial hypertension.
Paper: Inhibition of Anaplerosis Attenuated Vascular Proliferation in Pulmonary Arterial Hypertension. Mathews Valuparampil Varghese, et al. J Clin Med. 2020 Feb;9(2):443. PMC7074087, F7
Pathway figure: PC inhibitor attenuated glycolytic shift and metabolic reprogramming in pulmonary hypertension
